Caption: Antioxidant activities. (A) Peroxynitrites (ONOO–) are produced from the reaction of nitric oxide (NO•) with superoxide (O2–•). Peroxynitrites can induce protein nitrosation and lipid and protein peroxidation and block tetrahydrobiopterin (HB4), a cofactor necessary for NOS activity. In the absence of HB4, NOS produces ROS. Uric acid (UA) can directly inactivate peroxynitrite by a reaction that generates uric acid radicals (UA•); these can be rapidly eliminated by plasma ascorbic acid. (B) Uric acid can also prevent Cu2+-induced oxidation of LDL, a reaction that may protect against atherosclerosis development. (C) By enhancing arginase activity, uric acid diverts l-arginine from NO production to urea production. Uric acid can also directly react with NO to generate nitrosated uric acid, and the nitroso group can then be transferred to glutathione (GSH) for transport to another recipient molecule. In the presence of oxygen, uric acid reacts with NO to produce the stable species 6-aminouracil. Uric acid uptake in adipocytes activates NADPH oxidase and increase production of ROS, which can initiate an inflammatory reaction. In vascular smooth muscle cells, uric acid can activate the NF-κB and MAPK pathway and increase cyclooxygenase and MCP-1 production. Blue arrows, chemical reactions; green arrows, products from enzymatic or signaling pathways; red arrows, activation of enzymatic activities.
Paper: Uric acid transport and disease. Alexander So, et al. J Clin Invest. 2010 Jun 1;120(6):1791-1799. PMC2877959, Figure 2
Pathway figure: Uric acid transport and disease
